# ATF4
Type: protein
Organism: Homo sapiens
Identifier: P18848
Protein name: Cyclic AMP-dependent transcription factor ATF-4

Curated causal relations that act on it:
ER stress (stimulus) up-regulates ATF4 (indirect).
  Evidence (PMID 23205607; Homo sapiens): Reporter gene analyses using the 5'-promoter region of FGF19 revealed that a functional AARE (amino-acid-response element) was localized in this region, and this site was responsible for inducing its transcription through ATF4 (activating transcription factor 4), which is activated in response to ER stress

ROS (stimulus) up-regulates ATF4 (indirect).
  Evidence (PMID 19439225; Homo sapiens): Oxidative and ER stress conditions induce rapid and significant activation of ATF4 downstream of eIF2alpha phosphorylation, which is responsible for Redd1 expression

NCOA3 (Nuclear receptor coactivator 3) up-regulates the activity of ATF4 by binding.
  Evidence (PMID 31066068; Homo sapiens, hepatoma cell line): Mechanistically, Dyrk3 directly phosphorylated NCOA3 at Ser-1330, disrupting its binding to ATF4 and thereby causing the inhibition of ATF4 transcriptional activity.

RPS6KA3 (Ribosomal protein S6 kinase alpha-3) up-regulates ATF4 by phosphorylation at Ser245 (TRGSPNRsLPSPGVL).
  Evidence (PMID 15109498; Homo sapiens): Here, we show that rsk2 is required for osteoblast differentiation and function. We identify the transcription factor atf4 as a critical substrate of rsk2 that is required for the timely onset of osteoblast differentiation, for terminal differentiation of osteoblasts, and for osteoblast-specific gene expression

BZW2 (eIF5-mimic protein 1) increases the expression of ATF4 by transcriptional regulation (indirect).
  Evidence (PMID 31643092; Homo sapiens): Subsequent research reveals that BZW2 induces ATF4 translation which is a pro‐oncogenic transcription factor

EIF2S1 (Eukaryotic translation initiation factor 2 subunit 1) increases the expression of ATF4 by transcriptional regulation (indirect).
  Evidence (PMID 24714526; Homo sapiens): Reduction of globin inclusions and induction of ATF4 and HbF by the HRI-eIF2αP signaling provide strong bases for targeting this pathway for novel pharmaceutical therapy of hemoglobinopathy.

NUPR1 (Nuclear protein 1) increases the expression of ATF4 by transcriptional regulation (indirect).
  Evidence (PMID 19946894; Homo sapiens, HeLa cell): Nuclear protein 1 induced by ATF4 in response to various stressors acts as a positive regulator on the transcriptional activation of ATF4.

CSNK2A1 (Casein kinase II subunit alpha) destabilizes ATF4 by phosphorylation at Ser215 (IKEEDTPsDNDSGIC).
  Evidence (PMID 23123191; Homo sapiens, HeLa cell): By using mutants of ATF4 we identified serine 215 as the main CK2 phosphorylation site. The ATF4 S215A mutant turned out to be more stable than the wild-type form.

CSNK2B (Casein kinase II subunit beta) destabilizes ATF4 by phosphorylation at Ser215 (IKEEDTPsDNDSGIC).
  Evidence (PMID 23123191; Homo sapiens, HeLa cell): By using mutants of ATF4 we identified serine 215 as the main CK2 phosphorylation site. The ATF4 S215A mutant turned out to be more stable than the wild-type form.

RET (Proto-oncogene tyrosine-protein kinase receptor Ret) down-regulates the activity of ATF4 by phosphorylation.
  Evidence (PMID 25795775; Homo sapiens): We observed that RET physically interacted with and phosphorylated ATF4 at tyrosine and threonine residues.

RET (Proto-oncogene tyrosine-protein kinase receptor Ret) destabilizes ATF4 by phosphorylation at Thr114 (TMPDDLLtTLDDTCD), Thr107 (LGIDDLEtMPDDLLT), Thr119 (LLTTLDDtCDLFAPL), Thr115 (MPDDLLTtLDDTCDL).
  Evidence (PMID 25795775; Homo sapiens, HEK-293T cell): We observed that RET physically interacted with and phosphorylated ATF4 at tyrosine and threonine residues. Indeed, RET kinase activity was required to inhibit the ATF4-dependent activation of the NOXA gene because the site-specific substitution mutations that block threonine phosphorylation increased ATF4 stability and activated its targets NOXA and PUMA.

SCF-betaTRCP (complex: SKP1, CUL1, BTRC) destabilizes ATF4 by polyubiquitination.
  Evidence (PMID 11238952; Homo sapiens, HeLa cell): Here we show that the F-box protein betaTrCP, the receptor component of the SCF E3 ubiquitin ligase responsible for IkappaBalpha and beta-catenin degradation, is colocalized in the nucleus with ATF4, a member of the ATF-CREB bZIP family of transcription factors, and controls its stability. ATF4 ubiquitination in HeLa cells is enhanced in the presence of betaTrCP.

EIF2S1 (Eukaryotic translation initiation factor 2 subunit 1) down-regulates the quantity of ATF4 by transcriptional regulation.
  Evidence (PMID 27629041; Homo sapiens): ER stress, viral infection, and other cellular stress signals activate PERK, PKR, HRI, and GCN2 kinases that converge on phosphorylation of eIF2alpha, the core of ISR. This leads to global attenuation of Cap dependent translation while concomitantly initiates the preferential translation of ISR specific mRNAs, such as ATF4. ATF4 is the main effector of the ISR. eIF2alpha phosphorylation causes a reduction in global protein synthesis while allowing the translation of selected genes including activating transcription factor 4 (ATF4), aiding cell survival and recovery

PIGBOS1 (Protein PIGBOS1) represses the expression of ATF4 by transcriptional regulation (indirect).
  Evidence (PMID 31653868; Homo sapiens): We then confirmed via Western blot that TM treatment of PIGBOS-KD cells led to higher ATF4 and CHOP protein levels (Supplementary Fig. 13h). These data identified PIGBOS as a heretofore unknown mitochondrial regulator of UPR, and the only known microprotein linked to the regulation of cell stress or inter-organelle signaling. Upon UPR induction with TM, the loss of PIGBOS led to dramatic increases in the levels of all UPR target genes measured, indicating increased UPR signaling across all the branches (IRE1, PERK, and ATF6) (Fig. 6d and Supplementary Fig. 14a). Meanwhile, PIGBOS overexpressing cells showed the opposite effect, in which the UPR target genes showed less UPR activation, indicating a tunable modulation of ER stress by PIGBOS microprotein levels